Organism: Arabidopsis thaliana
Source: AGRIS AtRegNet

Activated targets (1):
- ERD3 (AT4G19120), S-adenosyl-L-methionine-dependent methyltransferases superfamily protein: direct, Tran et al. 2004, PMID 15319476

Regulon: RD26 regulon
Regulator gene: AT4G27410, NAC (No Apical Meristem) domain transcriptional regulator superfamily protein
